# Malonyl-CoA decarboxylase, mitochondrial (gene MLYCD, UniProt O95822, HMDBP00016, locus 16q24); also called MCD

Organism: Homo sapiens
Type: enzyme
EC: 4.1.1.9
Location: Cytoplasm; Mitochondrion; Peroxisome
General function: Involved in malonyl-CoA decarboxylase activity
Specific function: Catalyzes the conversion of malonyl-CoA to acetyl-CoA. In the fatty acid biosynthesis MCD selectively removes malonyl-CoA and thus assures that methyl-malonyl-CoA is the only chain elongating substrate for fatty acid synthase and that fatty acids with multiple methyl side chains are produced. In peroxisomes it may be involved in degrading intraperoxisomal malonyl-CoA, which is generated by the peroxisomal beta-oxidation of odd chain-length dicarboxylic fatty acids.
Domains: MCD (PF05292)

## Reactions
Malonyl-CoA = Acetyl-CoA+CO(2) (experimental data)
reaction R00233 (experimental data)

## Associated metabolites
Malonyl-CoA; Acetyl-CoA; Propionyl-CoA; Carbon dioxide

## Pathways
acetyl-CoA biosynthesis; Acylcarnitine (13Z,16Z)-Hexacosa-13,16-dienoylcarnitine (SMP0123313); Acylcarnitine (17Z)-Hexacos-17-enoylcarnitine (SMP0123312); Acylcarnitine (2S,3R)-3-Hydroxy-2-methylbutanoylcarnitine (SMP0123317); Acylcarnitine (7Z,9Z,12Z,15Z,18Z,21Z)-tetracosa-7,9,12,15,18,21-hexaenoylcarnitine (SMP0123309); Acylcarnitine 3-Hydroxydecanoylcarnitine (SMP0123308); Acylcarnitine Heptacosanoylcarnitine (SMP0123314); Acylcarnitine Hexacosanoylcarnitine (SMP0123311); Acylcarnitine Nonacosanoylcarnitine (SMP0123316); Acylcarnitine Octacosanoylcarnitine (SMP0123315); Acylcarnitine Pentacosanoylcarnitine (SMP0123310); beta-Alanine metabolism (map00410); Malonic Aciduria (SMP00198); Malonyl-coa decarboxylase deficiency (SMP00502); Methylmalonic Aciduria Due to Cobalamin-Related Disorders (SMP00201); Peroxisome (map04146); Propanoate metabolism (map00640); Propanoate metabolism (map00640)

## Gene Ontology
Biological process: fatty acid biosynthetic process; fatty acid oxidation; acetyl-CoA biosynthetic process; malonyl-CoA catabolic process; positive regulation of fatty acid oxidation; regulation of fatty acid beta-oxidation; regulation of glucose metabolic process
Cellular component: cytosol; mitochondrion; peroxisome
Function: catalytic activity; lyase activity; carbon-carbon lyase activity; carboxy-lyase activity; malonyl-coa decarboxylase activity
Molecular function: malonyl-CoA decarboxylase activity
Process: metabolic process; cellular metabolic process; organic acid metabolic process; oxoacid metabolic process; carboxylic acid metabolic process; monocarboxylic acid metabolic process; fatty acid metabolic process; fatty acid biosynthetic process

## References
PMID 15489334, PMID 17081983, PMID 10417274, PMID 10455107, PMID 9869665